Relations of Homo sapiens ZBED5-AS1 in Comparative Toxicogenomics Database, through Pathway Commons

ZBED5-AS1 is affected by Arsenic Trioxide [PMID 26705709]; Lactic Acid [PMID 30851411]; aristolochic acid A [PMID 33212167]; benzo[a]pyrene [PMID 32234424]; cisplatin [PMID 27392435]; dimethylarsinous acid [PMID 23487506]; doxorubicin [PMID 29803840]; gold molecular entity [PMID 34973136]; leflunomide [PMID 28988120]; methylarsonous acid [PMID 23487506]; methylmercury chloride [PMID 28001369]; sodium arsenite [PMID 34032870].